Candidate Homo sapiens genes, from OCR of the figure and alias matching: RELB, TRAF2, TRAF3
Candidate Mus musculus genes, from OCR of the figure and alias matching: Relb, Traf2, Traf3

Caption: Schematic overview of non-canonical signaling pathway and NIK regulatory mechanisms. In resting cells, NIK forms a complex with TRAF2/3 and cIAP1/2, which leads to the continuous ubiquitination and proteasomal degradation of NIK. Upon ligand binding, TRAF3 is recruited to the receptor, where TRAF2 induces ubiquitination of cIAP1/2 which in turn induces ubiquitination of TRAF3. As a result, TRAF3 is degraded and NIK is stabilized. After NIK stabilization, NIK is able to phosphorylate the IKKα complex to induce activation. After direct phosphorylation of the precursor p100 by both NIK and the IKKα complex, p100 will undergo proteasomal processing into the active subunit p52, which together with RelB may translocate to the nucleus to activate target genes.
Paper: The Therapeutic Potential of Targeting NIK in B Cell Malignancies. Marco V. Haselager, et al. Front Immunol. 2022;13:930986. PMC9326486, F1
Pathway figure: Therapeutic Potential of Targeting NIK in B Cell Malignancies
